Organism: Colwellia psychrerythraea (strain 34H / ATCC BAA-681) (Vibrio psychroerythus)

Sub-pathway: orotate from (S)-dihydroorotate (quinone route)
Step 1 of 1: Dihydroorotate dehydrogenase (quinone), gene pyrD (CPS_2800), UniProt Q480K7, EC 1.3.5.2
  (S)-dihydroorotate + a quinone = orotate + a quinol [RHEA:30187]
  Cofactors: FMN
  Location: Cell membrane; Peripheral membrane protein
  Evidence for the pathway: by sequence model

Sub-pathway: UMP from orotate
Step 1 of 2: Orotate phosphoribosyltransferase, gene pyrE (CPS_0113), UniProt Q48AN2, EC 2.4.2.10
  orotidine 5'-phosphate + diphosphate = orotate + 5-phospho-alpha-D-ribose 1-diphosphate [RHEA:10380]
  Cofactors: Mg(2+)
  Evidence for the pathway: by sequence model
Step 2 of 2: Orotidine 5'-phosphate decarboxylase, gene pyrF (CPS_2339), UniProt Q482F9, EC 4.1.1.23
  orotidine 5'-phosphate + H(+) = UMP + CO2 [RHEA:11596]
  Function: Catalyzes the decarboxylation of orotidine 5'-monophosphate (OMP) to uridine 5'-monophosphate (UMP).
  Evidence for the pathway: by sequence model

Pathway: UMP biosynthesis via de novo pathway (pyrimidine metabolism) in Colwellia psychrerythraea (strain 34H / ATCC BAA-681) (Vibrio psychroerythus).
